Organism: Homo sapiens
Source: DisGeNet, disease

Members (9):
- ACHE, ADORA2A, ADRB2, ATP7A, CHRM4, CYP2D6, HTR1A, SCN8A, TRH

Category: Involuntary Quiver